Causal activity model. Organism: Homo sapiens.

1. alpha2-adrenergic receptor activity, enabled by ADRA2C [direct assay: PMID 2842764]
   input: GNAO1 [PMID 2842764]
   occurs in: plasma membrane [PMID 16605244]
   part of: adenylate cyclase-inhibiting adrenergic receptor signaling pathway [PMID 2842764]
   small-molecule activator (+): (R)-adrenaline(1+)
   directly positively regulates (+) step 2 (GNAO1 G protein activity) [direct assay: PMID 37963465]
2. G protein activity, enabled by GNAO1 [sequence similarity: GO_REF:0000024]
   occurs in: cytoplasmic side of plasma membrane [PMID 33408414]
   part of: adenylate cyclase-inhibiting G protein-coupled receptor signaling pathway [PMID 29925951]
   directly negatively regulates (-) step 3 (ADCY6 adenylate cyclase activity) [sequence similarity: GO_REF:0000024]
3. adenylate cyclase activity, enabled by ADCY6 [direct assay: PMID 17916776, PMID 23842570]
   output: 3',5'-cyclic AMP [PMID 17916776, PMID 23842570]
   part of: adenylate cyclase-inhibiting G protein-coupled receptor signaling pathway [GO_REF:0000024]

Gene products: ADCY6, ADRA2C, GNAO1

Model: Signaling by adrenaline mediated by ADRA2C receptor via G-alpha-o (inhibitory) (Human)